Curated chemical-gene interactions, Comparative Toxicogenomics Database
Organism: Danio rerio

Effects on cell and tissue processes:
- [the compound affects larval behavior] which affects chemosensory behavior (PMID 29094189)
- the compound affects larval behavior (PMID 29094189)
- [the compound affects larval behavior] which affects optomotor response (PMID 29094189)

Compound: 1-methylnaphthalene (MeSH C025968)
